Kinase: MAP3K1 (mitogen-activated protein kinase kinase kinase 1)
Species: Homo sapiens
Database: PhosphoSitePlus kinase-substrate dataset
Notation: residue and position, then seven residues on each side, with modifiable residues in lower case

Substrates (5):
- FADD (Fas associated via death domain): S194 QNRsGAMsPMsWNsD (in vivo)
- IKBKB (inhibitor of nuclear factor kappa B kinase subunit beta): S181 DQGsLCtsFVGTLQy in Pkinase (in vivo)
- MAFA (MAF bZIP transcription factor A): S14 MGAELPSsPLAIEYV (in vivo); S65 PCSsVPSsPSFCAPS (in vivo)
- MAP2K7 (mitogen-activated protein kinase kinase 7): T275 LVDsKAKtRsAGCAA in Pkinase (in vivo); S271 IsGRLVDsKAKtRsA in Pkinase (in vivo)
- NOTCH1 (notch receptor 1): T2511 VPEHPFLtPsPEsPD (in vivo)
